OptFlux repository model AraGEM: 4comaryl alcohol))
Organism: Arabidopsis thaliana
1 reaction and 2 genes.

1. 4-Hydroxycinnamyl aldehyde:NADP+ oxidoreductase (CoA-cinnamoylating) (R01615_c), EC 1.2.1.44
   p-Coumaroyl-CoA + NADPH => 4-Hydroxycinnamyl aldehyde + CoA_c + NADP+  (cytosol)
   Genes: CCR1 or CCR2